Ligand: PnTx-3-6
Type: peptide

Targets:
1. Cav2.1 [Cacna1a] (channel blocker; pIC50 6.6; rat; PMID 15933156)
2. Cav2.3 [Cacna1e] (channel blocker, antagonist; pIC50 6.9; rat; PMID 15933156)